Iso-C13:0 (cpd17008) in ModelSEED biochemistry

formula C13H25O2, charge 0, mass 213.0

Formed in:
- H2O + Phosphatidylethanolamine <=> 0.065 Palmitate + 0.01 ocdca + 0.06 fa1 + 0.065 fa11 + 0.165 fa3 + 0.075 fa6 + 0.19 hexadecenoate + 0.125 octadecenoate + acyl-glycerophosphoethanolamine + 0.035 Iso-C13:0 + 0.015 heptadecanoate (n-C17:0) + 0.125 heptadecenoate (n-C17:1) + 0.06 pentadecenoate (n-C15:1) + 0.01 pentadecanoate (n-C15:0) (rxn13738)
- H2O + Phosphatidylglycerol <=> 0.065 Palmitate + 0.01 ocdca + 0.06 fa1 + 0.065 fa11 + 0.165 fa3 + 0.075 fa6 + 0.19 hexadecenoate + 0.125 octadecenoate + acyl-glycerophosphoglycerol + 0.035 Iso-C13:0 + 0.015 heptadecanoate (n-C17:0) + 0.125 heptadecenoate (n-C17:1) + 0.06 pentadecenoate (n-C15:1) + 0.01 pentadecanoate (n-C15:0) (rxn13739)
Consumed in:
- ATP + ACP + Iso-C13:0 <=> PPi + AMP + Iso-C13:0 ACP (rxn13658, EC 6.2.1.20)